Category: Adaptor related protein complex 5
Organism: Homo sapiens
Source: HGNC, mainclass

Members (4):
1. AP5B1, AP5M1, AP5S1, AP5Z1